MNXR178079: Mono(ADP-ribosyl)transferase

Reaction: nicotinamide + 2 Peptide N-(ADP-D-ribosyl)diphthamide = 2 Diphthamide + NAD(+)
Not balanced or not checked.
Compounds:
- nicotinamide (MNXM216; chebi:17154), C6H6N2O, charge 0, SMILES NC(=O)C1=CC=CN=C1
- Peptide N-(ADP-D-ribosyl)diphthamide (MNXM737376; keggC:C04339), C29H44N11O16P2*2, charge 1, SMILES [*]NC(=O)[C@H](CC1=CN([C@H]2O[C@H](COP(=O)(O)OP(=O)(O)OC[C@H]3O[C@@H](N4C=NC5=C(N)N=CN=C54)[C@H](O)[C@@H]3O)[C@@H](O)[C@H]2O)C(CC[C@@H](C(N)=O)[N+](C)(C)C)=N1)NC([*])=O
- Diphthamide (MNXM736861; seedM:cpd11953), C14H23N6O3*2, charge 1, SMILES [*]NC(=O)[C@H](CC1=CNC(CC[C@@H](C(N)=O)[N+](C)(C)C)=N1)NC([*])=O
- NAD(+) (MNXM8; chebi:57540), C21H26N7O14P2, charge -1, SMILES NC(=O)C1=CC=C[N+]([C@@H]2O[C@H](COP(=O)([O-])OP(=O)([O-])OC[C@H]3O[C@@H](N4C=NC5=C4N=CN=C5N)[C@H](O)[C@@H]3O)[C@@H](O)[C@H]2O)=C1
EC numbers: 2.4.2.36 (NAD(+)--diphthamide ADP-ribosyltransferase)

The same reaction in each source database:
- ModelSEED rxn27518 (Mono(ADP-ribosyl)transferase; 2.4.2.36-RXN.c; ADP-ribosyltransferase; NAD(+)--diphthamide ADP-ribosyltransferase): NAD + 2 Diphthamide = Nicotinamide + 2 EF-2 N-(ADP-D-ribosyl)diphthamide
